MNXR201298: reaction in the MetaNetX namespace

Reaction: an N(4)-{beta-D-GlcNAc-(1->2)-alpha-D-Man-(1->3)-[alpha-D-Man-(1->6)]-beta-D-Man-(1->4)-beta-D-GlcNAc-(1->4)-beta-D-GlcNAc}-L-asparaginyl-[protein] (MNXM1090869) + UDP-N-acetyl-alpha-D-glucosamine (MNXM1104529) = UDP (MNXM1102128) + an N(4)-{beta-D-GlcNAc-(1->2)-[beta-D-GlcNAc-(1->4)]-alpha-D-Man-(1->3)-[alpha-D-Man-(1->6)]-beta-D-Man-(1->4)-beta-D-GlcNAc-(1->4)-beta-D-GlcNAc}-L-asparaginyl-[protein] (MNXM1563297)
Not balanced or not checked.
Compounds:
- an N(4)-{beta-D-GlcNAc-(1->2)-alpha-D-Man-(1->3)-[alpha-D-Man-(1->6)]-beta-D-Man-(1->4)-beta-D-GlcNAc-(1->4)-beta-D-GlcNAc}-L-asparaginyl-[protein] (MNXM1090869; rheaG:14369)
- UDP-N-acetyl-alpha-D-glucosamine (MNXM1104529; chebi:57705), C17H25N3O17P2, charge -2, SMILES CC(=O)N[C@H]1[C@@H](OP(=O)([O-])OP(=O)([O-])OC[C@H]2O[C@@H](N3C=CC(=O)NC3=O)[C@H](O)[C@@H]2O)O[C@H](CO)[C@@H](O)[C@@H]1O
- UDP (MNXM1102128; chebi:58223), C9H11N2O12P2, charge -3, SMILES O=C1C=CN([C@@H]2O[C@H](COP(=O)([O-])OP(=O)([O-])[O-])[C@@H](O)[C@H]2O)C(=O)N1
- an N(4)-{beta-D-GlcNAc-(1->2)-[beta-D-GlcNAc-(1->4)]-alpha-D-Man-(1->3)-[alpha-D-Man-(1->6)]-beta-D-Man-(1->4)-beta-D-GlcNAc-(1->4)-beta-D-GlcNAc}-L-asparaginyl-[protein] (MNXM1563297; rheaG:17732)

The same reaction in each source database:
- Rhea 69615: an N(4)-{beta-D-GlcNAc-(1->2)-alpha-D-Man-(1->3)-[alpha-D-Man-(1->6)]-beta-D-Man-(1->4)-beta-D-GlcNAc-(1->4)-beta-D-GlcNAc}-L-asparaginyl-[protein] + UDP-N-acetyl-alpha-D-glucosamine = an N(4)-{beta-D-GlcNAc-(1->2)-[beta-D-GlcNAc-(1->4)]-alpha-D-Man-(1->3)-[alpha-D-Man-(1->6)]-beta-D-Man-(1->4)-beta-D-GlcNAc-(1->4)-beta-D-GlcNAc}-L-asparaginyl-[protein] + UDP + H(+)
